Coenzyme A biosynthesis in Shewanella frigidimarina (strain NCIMB 400)

Class: Cofactor biosynthesis

Sub-pathway: CoA from (R)-pantothenate
Step 1 of 5: Pantothenate kinase, gene coaA (Sfri_0133), UniProt Q089R9, EC 2.7.1.33
  (R)-pantothenate + ATP = (R)-4'-phosphopantothenate + ADP + H(+) [RHEA:16373]
  Location: Cytoplasm
  Evidence for the pathway: by sequence model
Step 4 of 5: Phosphopantetheine adenylyltransferase, gene coaD (Sfri_3926), UniProt Q07W63, EC 2.7.7.3
  (R)-4'-phosphopantetheine + ATP + H(+) = 3'-dephospho-CoA + diphosphate [RHEA:19801]
  Cofactors: Mg(2+)
  Location: Cytoplasm
  Evidence for the pathway: by sequence model
